A compound

[Properties]
  Formula: C14H15Cl2N3OS
  Exact mass: 343.0313
  Mol weight: 344.26

[Classification]
  Pesticides > Pesticides > Fungicides > Conazole fungicides

The compound described above: Prothioconazole
KEGG compound C18888

[Cross-references]
  CAS: 178928-70-6
  PubChem: 124489560
  ChEBI: 82036
